bmi1a (ZFIN:ZDB-GENE-030131-224)
GO-CAM causal activity model. Organism: Danio rerio.

Annotated activities:
- bmi1a acts causally upstream of or within hematopoietic stem cell migration [mutant phenotype: PMID 21828130]
- bmi1a acts causally upstream of or within primitive hemopoiesis [mutant phenotype: PMID 21828130]
- bmi1a acts causally upstream of or within cerebellum development [genetic interaction: PMID 23023333]